Regulon: algR regulon
Species: Pseudomonas aeruginosa PAO1
Database: Abasy Atlas
Regulator gene: PA5261, alginate biosynthesis regulatory protein AlgR

Activated targets (38):
- pilW (PA4552), type 4 fimbrial biogenesis protein PilW: strong evidence
- pilV (PA4551), type 4 fimbrial biogenesis protein PilV: strong evidence
- pilX (PA4553), type 4 fimbrial biogenesis protein PilX: strong evidence
- PA1819, amino acid permease: strong evidence
- PA5152, ABC transporter ATP-binding protein: strong evidence
- PA5153, amino acid ABC transporter substrate-binding protein: strong evidence
- alg44 (PA3542), alginate biosynthesis protein Alg44: strong evidence
- csrA (PA0905), carbon storage regulator: strong evidence
- ldcA (PA1818), lysine-specific pyridoxal 5'-phosphate-dependent carboxylase LdcA: strong evidence
- nrdA (PA1156), ribonucleotide-diphosphate reductase subunit alpha: strong evidence
- nrdB (PA1155), ribonucleotide-diphosphate reductase subunit beta: strong evidence
- PA1727, MucR protein: strong evidence
- algX (PA3546), alginate biosynthesis protein AlgX: strong evidence
- algR (PA5261), alginate biosynthesis regulatory protein AlgR: strong evidence
- braZ (PA1971), branched-chain amino acid ABC transporter: strong evidence
- algJ (PA3549), alginate o-acetyltransferase AlgJ: strong evidence
- algK (PA3543), alginate biosynthetic protein AlgK: strong evidence
- algI (PA3548), alginate o-acetyltransferase AlgI: strong evidence
- algL (PA3547), poly(beta-D-mannuronate) lyase: strong evidence
- algC (PA5322), phosphomannomutase: strong evidence
- algA (PA3551), phosphomannose isomerase / guanosine 5'-diphospho-D-mannose pyrophosphorylase: strong evidence
- algF (PA3550), alginate o-acetyltransferase AlgF: strong evidence
- algG (PA3545), alginate-c5-mannuronan-epimerase AlgG: strong evidence
- algD (PA3540), GDP-mannose 6-dehydrogenase AlgD: strong evidence
- algE (PA3544), Alginate production outer membrane protein AlgE: strong evidence
- PrrF2 (PA4704.2), regulatory RNA PrrF2: strong evidence
- argB (PA5323), acetylglutamate kinase: strong evidence
- sstT (PA2042), serine/threonine transporter SstT: strong evidence
- PA3934, hypothetical protein: strong evidence
- PA2523, two-component response regulator: strong evidence
- exsA (PA1713), transcriptional regulator ExsA: strong evidence
- PA0328, hypothetical protein: strong evidence
- alg8 (PA3541), alginate biosynthesis protein Alg8: strong evidence
- fimU (PA4550), type 4 fimbrial biogenesis protein FimU: strong evidence
- arcD (PA5170), arginine/ornithine antiporter: strong evidence
- arcA (PA5171), arginine deiminase: strong evidence
- arcB (PA5172), ornithine carbamoyltransferase: strong evidence
- arcC (PA5173), carbamate kinase: strong evidence

Repressed targets (9):
- algZ (PA5262), alginate biosynthesis protein AlgZ/FimS: strong evidence
- argG (PA3525), argininosuccinate synthase: strong evidence
- pvdS (PA2426), extracytoplasmic-function sigma-70 factor: strong evidence
- rhlB (PA3478), rhamnosyltransferase subunit B: strong evidence
- rhlA (PA3479), rhamnosyltransferase subunit A: strong evidence
- rhlI (PA3476), autoinducer synthesis protein RhlI: strong evidence
- gdhA (PA4588), glutamate dehydrogenase: strong evidence
- lip (PA2862), lactonizing lipase: strong evidence
- hcnA (PA2193), hydrogen cyanide synthase HcnA: strong evidence

Targets with no stated sign (75):
- alc (PA1515), allantoicase: strong evidence
- PA3325, hypothetical protein: strong evidence
- PA3774, acetylpolyamine aminohydrolase: strong evidence
- phzB1 (PA4211), phenazine biosynthesis protein: strong evidence
- PA4735, hypothetical protein: strong evidence
- PA3676, resistance-nodulation-cell division (RND) efflux transporter: strong evidence
- PA4676, carbonic anhydrase: strong evidence
- PA2867, chemotaxis transducer: strong evidence
- PA1333, hypothetical protein: strong evidence
- atpI (PA5561), F0F1 ATP synthase subunit I: strong evidence
- phzC1 (PA4212), phenazine biosynthesis protein PhzC: strong evidence
- PA3761, N-acetyl-D-glucosamine phosphotransferase system transporter: strong evidence
- PA1736, acetyl-CoA acetyltransferase: strong evidence
- PA1159, cold-shock protein: strong evidence
- PA0277, hypothetical protein: strong evidence
- PA4019, aromatic acid decarboxylase: strong evidence
- PA4654, major facilitator superfamily transporter: strong evidence
- ampDh3 (PA0807), protein AmpDh3: strong evidence
- cobO (PA1272), cob(I)yrinic acid a,c-diamide adenosyltransferase: strong evidence
- xcpT (PA3101), general secretion pathway protein G: strong evidence
- opgG (PA5078), glucan biosynthesis protein G: strong evidence
- PA4392, hypothetical protein: strong evidence
- sigX (PA1776), RNA polymerase sigma factor SigX: strong evidence
- PA0839, transcriptional regulator: strong evidence
- PA0263.1, tRNA-Arg: strong evidence
- lasB (PA3724), elastase LasB: strong evidence
- asd (PA3117), aspartate-semialdehyde dehydrogenase: strong evidence
- phzA1 (PA4210), phenazine biosynthesis protein: strong evidence
- phzF2 (PA4215), phenazine biosynthesis protein: strong evidence
- PA3572, hypothetical protein: strong evidence
- PA0947, DNA replication initiation factor: strong evidence
- maeA (PA3471), malate dehydrogenase: strong evidence
- PA4340, hypothetical protein: strong evidence
- putP (PA0783), sodium/proline symporter PutP: strong evidence
- PA4171, protease: strong evidence
- rcpC (PA4305), RcpC protein: strong evidence
- PA3535, serine protease: strong evidence
- PA4570, hypothetical protein: strong evidence
- PA0456, cold-shock protein: strong evidence
- PA0691, hypothetical protein: strong evidence
- tonB (PA5531), protein TonB1: strong evidence
- PA4475, hypothetical protein: strong evidence
- pqsD (PA0999), 3-oxoacyl-ACP synthase: strong evidence
- pqsE (PA1000), quinolone signal response protein: strong evidence
- glyA2 (PA2444), serine hydroxymethyltransferase: strong evidence
- pqsA (PA0996), coenzyme A ligase: strong evidence
- pqsB (PA0997), PqsB protein: strong evidence
- pqsC (PA0998), PqsC protein: strong evidence
- femI (PA1912), ECF sigma factor FemI: strong evidence
- rlmF (PA3840), SAM-dependent methyltransferase: strong evidence
- fliL (PA1442), flagellar basal body protein FliL: strong evidence
- PA3740, hypothetical protein: strong evidence
- phzG1 (PA4216), pyridoxamine 5'-phosphate oxidase: strong evidence
- PA1107, hypothetical protein: strong evidence
- cat (PA0706), chloramphenicol acetyltransferase: strong evidence
- dnaA (PA0001), chromosome replication initiator DnaA: strong evidence
- dnaE (PA3640), DNA polymerase III subunit alpha: strong evidence
- PA2301, hypothetical protein: strong evidence
- oprJ (PA4597), Multidrug efflux outer membrane protein OprJ: strong evidence
- PA1131, major facilitator superfamily transporter: strong evidence
- PA4320, hypothetical protein: strong evidence
- cyoA (PA1317), cytochrome o ubiquinol oxidase subunit II: strong evidence
- PA4357, hypothetical protein: strong evidence
- phzD1 (PA4213), phenazine biosynthesis protein PhzD: strong evidence
- dsbE (PA1481), cytochrome C biogenesis protein CcmG: strong evidence
- PA1287, glutathione peroxidase: strong evidence
- PA0703, major facilitator superfamily transporter: strong evidence
- PA4948, hypothetical protein: strong evidence
- PA3067, transcriptional regulator: strong evidence
- liuE (PA2011), hydroxymethylglutaryl-CoA lyase: strong evidence
- pyrG (PA3637), CTP synthetase: strong evidence
- lap (PA2939), aminopeptidase: strong evidence
- fimV (PA3115), Motility protein FimV: strong evidence
- PA3722, hypothetical protein: strong evidence
- phzE1 (PA4214), phenazine biosynthesis protein PhzE: strong evidence
